Glutamate Metabolism in Escherichia coli CFT073
Subsystem of ic_1306, a genome-scale metabolic model of Escherichia coli CFT073. It holds 6 reactions and 9 genes.

1. Glutaminase, EC 6.3.5.2, 4.3.3.6, 6.3.5.5, 1.4.7.1, 6.3.5.4, 3.5.1.2, 6.3.4.2, 1.4.1.13, 3.5.1.38
   L-Glutamine + H2O → L-Glutamate + Ammonium  (periplasm)
   Genes: C_RS16825
   Rhea 15892, 15889; KEGG R00256; MetaNetX MNXR100030

2. Glutamine synthetase, EC 6.3.1.2
   ATP + L-Glutamate + Ammonium → ADP + L-Glutamine + H+ + Phosphate  (cytosol)
   Genes: C_RS22765
   Rhea 16172, 16171; KEGG R00253; MetaNetX MNXR100024

3. Glutaminase, EC 6.3.5.2, 4.3.3.6, 6.3.5.5, 1.4.7.1, 6.3.5.4, 3.5.1.2, 6.3.4.2, 1.4.1.13, 3.5.1.38
   L-Glutamine + H2O → L-Glutamate + Ammonium  (cytosol)
   Genes: pabB [C_RS10490] or C_RS02785 or C_RS09155
   Rhea 15892, 15889; KEGG R00256; MetaNetX MNXR100030

4. Glutamate Decarboxylase, EC 4.1.1.15
   L-Glutamate + H+ → 4-Aminobutanoate + CO2  (cytosol)
   Genes: C_RS09015
   Rhea 17787, 17785; KEGG R00261; MetaNetX MNXR95942

5. Glutamate dehydrogenase (NADP), EC 1.4.1.13, 1.4.1.3, 1.4.1.4
   L-Glutamate + H2O + NADP+ ⇌ 2-Oxoglutarate + H+ + NADPH + Ammonium  (cytosol)
   Genes: C_RS10220
   Rhea 11613, 11614; KEGG R00248; MetaNetX MNXR100086

6. Glutamate synthase (NADPH), EC 1.4.1.13
   2-Oxoglutarate + L-Glutamine + H+ + NADPH → 2 L-Glutamate + NADP+  (cytosol)
   Genes: C_RS18835 and C_RS18840
   Rhea 15503, 15501; KEGG R00114; MetaNetX MNXR100291